Reaction: UDP (MNXM1102128) + H(+) (MNXM1) + 2'''-acetyl-6'''-hydroxyneomycin C (MNXM9732) = UDP-N-acetyl-alpha-D-glucosamine (MNXM1104529) + ribostamycin (MNXM89227)
Mass and charge balanced.
Compounds:
- UDP (MNXM1102128; chebi:58223), C9H11N2O12P2, charge -3, SMILES O=C1C=CN([C@@H]2O[C@H](COP(=O)([O-])OP(=O)([O-])[O-])[C@@H](O)[C@H]2O)C(=O)N1
- H(+) (MNXM1; mnx:PROTON), H, charge 1, SMILES [H+]
- 2'''-acetyl-6'''-hydroxyneomycin C (MNXM9732; chebi:65030), C25H51N5O15, charge 4, SMILES CC(=O)N[C@H]1[C@@H](O[C@H]2[C@@H](O)[C@H](O[C@@H]3[C@@H](O)[C@H]([NH3+])C[C@H]([NH3+])[C@H]3O[C@H]3O[C@H](C[NH3+])[C@@H](O)[C@H](O)[C@H]3[NH3+])O[C@@H]2CO)O[C@H](CO)[C@@H](O)[C@@H]1O
- UDP-N-acetyl-alpha-D-glucosamine (MNXM1104529; chebi:57705), C17H25N3O17P2, charge -2, SMILES CC(=O)N[C@H]1[C@@H](OP(=O)([O-])OP(=O)([O-])OC[C@H]2O[C@@H](N3C=CC(=O)NC3=O)[C@H](O)[C@@H]2O)O[C@H](CO)[C@@H](O)[C@@H]1O
- ribostamycin (MNXM89227; chebi:65028), C17H38N4O10, charge 4, SMILES [NH3+]C[C@H]1O[C@H](O[C@H]2[C@H](O[C@@H]3O[C@H](CO)[C@@H](O)[C@H]3O)[C@@H](O)[C@H]([NH3+])C[C@@H]2[NH3+])[C@H]([NH3+])[C@@H](O)[C@@H]1O

The same reaction in each source database:
- KEGG: UDP-N-acetyl-alpha-D-glucosamine + Ribostamycin <=> UDP + 2'''-N-Acetyl-6'''-deamino-6'''-hydroxyneomycin C
- MetaCyc: UDP-N-acetyl-alpha-D-glucosamine + ribostamycin => 2'''-acetyl-6'''-deamino-6'''-hydroxyneomycin C + UDP + H+
- Rhea: ribostamycin + UDP-N-acetyl-alpha-D-glucosamine = 2'''-acetyl-6'''-hydroxyneomycin C + UDP + H(+)
- ModelSEED: UDP-N-acetylglucosamine + Vistamycin = UDP + 2'''-N-Acetyl-6'''-deamino-6'''-hydroxyneomycin C

Names: UDP-N-acetyl-alpha-D-glucosamine:ribostamycin N-acetyl-D-glucosaminyltransferase; UDP-N-acetyl-D-glucosamine:ribostamycin N-acetyl-D-glucosaminyltransferase; R08900; R_UDP_N_acetyl_D_glucosamine_ribostamycin_N_acetyl_D_glucosaminyltransferase; UDP-GlcNAc:ribostamycin N-acetylglucosaminyltransferase; R_R08900_p
EC numbers: 2.4.1.-; 2.4.1.285 (UDP-GlcNAc:ribostamycin N-acetylglucosaminyltransferase)
Source identifiers: KEGG R08900, MetaCyc RXN-13176, Rhea 33951, ModelSEED rxn15854, ModelSEED rxn31550
MetaNetX MNXR112391
